Pathway figure: Model illustrating how nonneuronal 5-HT acts through the Hh signaling pathway to regulate PTHrP
Paper: Serotonin Regulates Calcium Homeostasis in Lactation by Epigenetic Activation of Hedgehog Signaling. Jimena Laporta, et al. Mol Endocrinol. 2014 Nov;28(11):1866-1874. PMC4213360, F5
Automatic matches of the figure's words to Homo sapiens gene names (unchecked): MAP6, PTHLH, SHH

Caption: Model illustrating how nonneuronal 5-HT acts through the Hh signaling pathway to regulate PTHrP. Alteration of the methylation status of the Shh gene promoter by 5-HT increases Shh mRNA expression, which then initiates signal transduction through Smo and the Glis, culminating in the regulation of Hh target genes, including PTHrP. Secreted PTHrP exerts its paracrine effects in bone, leading to OC activation impacting blood calcium (Ca2+) levels. M, methyl group.
